Subunit: COMT
Organism: Homo sapiens

Complexes listed under this subunit:
- COMT x2 [PDB; PDB:6i3d, PDB:4xue]